L-glutamate degradation X (MetaCyc pathway)

3 reactions in ModelSEED biochemistry, ordered through shared intermediates.

1. H2O + NAD + L-Glutamate <=> NADH + NH3 + 2-Oxoglutarate + H+
  L-glutamate:NAD+ oxidoreductase (deaminating), rxn00182; EC 1.4.1.2, 1.4.1.3, 1.4.1.4; dG'0 8.2 +/- 1.5 kcal/mol (openTECR)
2. H2O + NADP + L-Glutamate <=> NADPH + NH3 + 2-Oxoglutarate + H+
  L-Glutamate:NADP+ oxidoreductase (deaminating), rxn00184; EC 1.4.1.3, 1.4.1.4; dG'0 8.4 +/- 0.6 kcal/mol (openTECR)
3. H2O + L-Glutamate + NAD-P-OR-NOP <=> NH3 + 2-Oxoglutarate + H+ + NADH-P-OR-NOP
  glutamate dehydrogenase [NAD(P)+], rxn19826; EC 1.4.1.3

Classes: L-glutamate Biosynthesis; 4-Aminobutanoate Degradation; L-glutamine Biosynthesis; L-Ornithine Biosynthesis; L-glutamate Degradation; Other Amino Acid Biosynthesis; Amine and Polyamine Degradation; Proteinogenic Amino Acid Biosynthesis; Amino Acid Biosynthesis; Proteinogenic Amino Acid Degradation; Amino Acid Degradation; Metabolic Clusters; Degradation/Utilization/Assimilation

Contained in: GABA shunt; L-ornithine biosynthesis II; L-glutamate and L-glutamine biosynthesis

Contains: L-glutamate biosynthesis III; L-glutamate degradation I